Dctn5: innate immunity interactions
Curated in InnateDB. Organism: Mus musculus.

Irf8 interacts with Dctn5 (physical association; Dctn5 dna). chromatin immunoprecipitation array, macrophage, ascites, PMID 21731497